Curated chemical-gene interactions, Comparative Toxicogenomics Database (part 2 of 8)
Organism: Homo sapiens

- [Arsenic Trioxide co-treated with the compound] results in increased expression of BAD protein (PMID 27430728)
- TNFSF10 protein promotes the reaction [the compound results in increased expression of BAK1 protein] (PMID 18226269)
- [Arsenic Trioxide co-treated with the compound] results in increased expression of BAX protein (PMID 27430728)
- Arsenic Trioxide promotes the reaction [the compound affects the localization of BAX protein] (PMID 20605902)
- [bicalutamide co-treated with the compound co-treated with Quercetin] results in increased expression of BAX protein (PMID 27132804)
- [the compound co-treated with Arsenic Trioxide] results in increased expression of BAX protein (PMID 36352148)
- [the compound co-treated with Quercetin] results in increased expression of BAX protein (PMID 27132804)
- [the compound co-treated with Sirolimus] results in increased expression of BAX (PMID 19373661)
- the compound inhibits the reaction [1-Methyl-4-phenylpyridinium results in increased expression of BAX protein] (PMID 30463061)
- the compound inhibits the reaction [bisphenol A results in decreased expression of BAX protein] (PMID 23222814)
- the compound inhibits the reaction [Paraquat results in increased expression of BAX protein] (PMID 27793699)
- the compound promotes the reaction [Arsenic Trioxide affects the localization of BAX protein] (PMID 20605902)
- the compound promotes the reaction [lonidamine affects the localization of BAX protein] (PMID 20605902)
- the compound promotes the reaction [Paclitaxel promotes the reaction [Calcitriol results in increased expression of BAX protein]] (PMID 31628941)
- the compound promotes the reaction [Paclitaxel results in increased expression of BAX protein] (PMID 31628941)
- Dihydrotestosterone inhibits the reaction [[the compound co-treated with Quercetin] results in increased expression of BAX protein] (PMID 27132804)
- lonidamine promotes the reaction [the compound affects the localization of BAX protein] (PMID 20605902)
- Paclitaxel promotes the reaction [the compound results in increased expression of BAX protein] (PMID 31628941)
- piperine inhibits the reaction [the compound results in decreased expression of BAX protein] (PMID 30935902)
- TNFSF10 protein promotes the reaction [the compound results in increased expression of BAX protein] (PMID 18226269)
- Vitamin E inhibits the reaction [the compound results in decreased expression of BAX protein] (PMID 30935902)
- the compound inhibits the reaction [Oxygen deficiency results in increased expression of BCL10 mRNA] (PMID 23452621)
- [Arsenic Trioxide co-treated with the compound] affects the expression of BCL2 protein (PMID 27430728)
- [the compound binds to 4-bis(2-chloroethyl)aminobenzaldehyde] which results in decreased expression of BCL2 protein (PMID 33617879)
- [the compound co-treated with Arsenic Trioxide] results in decreased expression of BCL2 protein (PMID 34675983, 36352148)
- [the compound co-treated with Calcitriol] promotes the reaction [Paclitaxel results in decreased expression of BCL2 protein] (PMID 31628941)
- [the compound co-treated with Isoflavones] results in decreased expression of BCL2 protein (PMID 18640131)
- [the compound co-treated with Sirolimus] results in decreased expression of BCL2 (PMID 19373661)
- the compound inhibits the reaction [Docetaxel results in increased phosphorylation of BCL2 protein] (PMID 14724571)
- the compound inhibits the reaction [Nicotine results in increased expression of BCL2 protein] (PMID 20727180)
- the compound inhibits the reaction [Oxygen deficiency results in increased expression of BCL2 mRNA] (PMID 23452621)
- the compound inhibits the reaction [Paclitaxel results in increased expression of BCL2 protein] (PMID 16243823)
- the compound inhibits the reaction [TNF protein results in increased expression of BCL2 mRNA] (PMID 16219905)
- the compound inhibits the reaction [TNF protein results in increased expression of BCL2 protein] (PMID 17640567)
- the compound promotes the reaction [Calcitriol promotes the reaction [Paclitaxel results in decreased expression of BCL2 protein]] (PMID 31628941)
- the compound promotes the reaction [Paclitaxel results in decreased expression of BCL2 protein] (PMID 31628941)
- the compound promotes the reaction [sodium arsenite results in decreased expression of BCL2 protein] (PMID 34758851)
- [the compound results in increased expression of SERPINB5] which results in decreased expression of BCL2 protein (PMID 19944674)
- the compound results in increased ubiquitination of and results in increased degradation of BCL2 protein (PMID 20127174)
- [Dihydrotestosterone co-treated with the compound co-treated with Quercetin] results in increased expression of BCL2 protein (PMID 27132804)
- Glutathione inhibits the reaction [the compound inhibits the reaction [TNF protein results in increased expression of BCL2 protein]] (PMID 17640567)
- manganese(III)-tetrakis(4-benzoic acid)porphyrin inhibits the reaction [the compound results in increased ubiquitination of and results in increased degradation of BCL2 protein] (PMID 20127174)
- NFE2L2 protein affects the reaction [the compound promotes the reaction [sodium arsenite results in decreased expression of BCL2 protein]] (PMID 34758851)
- [piperine co-treated with the compound] results in decreased expression of BCL2 protein (PMID 30935902)
- TNFSF10 protein promotes the reaction [the compound results in decreased expression of BCL2 protein] (PMID 18226269)
- [Vitamin E co-treated with the compound] results in decreased expression of BCL2 protein (PMID 30935902)
- the compound inhibits the reaction [TNF protein results in increased expression of BCL2A1 mRNA] (PMID 16219905)
- [the compound co-treated with Doxorubicin] affects the expression of BCL2L1 mRNA (PMID 15911101)
- [the compound co-treated with Isoflavones] results in decreased expression of BCL2L1 protein (PMID 18640131)
- the compound inhibits the reaction [1-Methyl-4-phenylpyridinium results in decreased expression of BCL2L1 protein] (PMID 30463061)
- the compound inhibits the reaction [Oxygen deficiency results in increased expression of BCL2L1 mRNA] (PMID 23452621)
- the compound inhibits the reaction [Paclitaxel results in increased expression of BCL2L1 protein] (PMID 16243823)
- the compound inhibits the reaction [TNF protein results in increased expression of BCL2L1 mRNA] (PMID 16219905)
- the compound inhibits the reaction [TNF protein results in increased expression of BCL2L1 protein] (PMID 17640567)
- Glutathione inhibits the reaction [the compound inhibits the reaction [TNF protein results in increased expression of BCL2L1 protein]] (PMID 17640567)
- TNFSF10 protein promotes the reaction [the compound results in decreased expression of BCL2L1 protein] (PMID 18226269)
- [Arsenic Trioxide co-treated with the compound] results in increased expression of BCL2L11 protein (PMID 27430728)
- [Arsenic Trioxide co-treated with the compound] affects the expression of BCL2L2 protein (PMID 27430728)
- the compound inhibits the reaction [Oxygen deficiency results in increased expression of BCL3 mRNA] (PMID 23452621)
- [Arsenic Trioxide co-treated with the compound] results in decreased expression of BID protein (PMID 27430728)
- [Arsenic Trioxide co-treated with the compound] results in increased expression of BID protein (PMID 27430728)
- the compound promotes the reaction [Arsenic Trioxide results in increased activity of BID protein] (PMID 20605902)
- the compound inhibits the reaction [Nicotine results in increased expression of BIRC2 protein] (PMID 20727180)
- the compound inhibits the reaction [Oxygen deficiency results in increased expression of BIRC2 protein] (PMID 23452621)
- the compound inhibits the reaction [Paclitaxel results in increased expression of BIRC2 protein] (PMID 16243823)
- the compound inhibits the reaction [TNF protein results in increased expression of BIRC2 mRNA] (PMID 16219905)
- the compound inhibits the reaction [TNF protein results in increased expression of BIRC2 protein] (PMID 17640567)
- Glutathione inhibits the reaction [the compound inhibits the reaction [TNF protein results in increased expression of BIRC2 protein]] (PMID 17640567)
- [Arsenic Trioxide co-treated with the compound] results in decreased expression of BIRC3 protein (PMID 27430728)
- [the compound co-treated with Doxorubicin] affects the expression of BIRC3 mRNA (PMID 15911101)
- the compound inhibits the reaction [Paclitaxel results in increased expression of BIRC3 protein] (PMID 16243823)
- the compound inhibits the reaction [TNF protein results in increased expression of BIRC3 mRNA] (PMID 16219905)
- [Arsenic Trioxide co-treated with the compound] results in decreased expression of BIRC5 protein (PMID 27430728)
- the compound inhibits the reaction [Benzo(a)pyrene results in decreased expression of BIRC5 protein] (PMID 24664296)
- the compound inhibits the reaction [Nicotine results in increased expression of BIRC5 protein] (PMID 20727180)
- the compound inhibits the reaction [Oxygen deficiency results in increased expression of BIRC5 protein] (PMID 23452621)
- the compound inhibits the reaction [Trichloroethylene results in increased expression of BIRC5 protein] (PMID 34233590)
- [Arsenic Trioxide co-treated with the compound] results in increased expression of BIRC7 protein (PMID 27430728)
- the compound inhibits the reaction [Furazolidone results in increased expression of BRCA1 protein] (PMID 27996348)
- the compound inhibits the reaction [Oxygen deficiency results in increased expression of CASP1 mRNA] (PMID 23452621)
- Acetylcysteine inhibits the reaction [the compound results in increased activity of CASP3 protein] (PMID 17332930)
- [Arsenic Trioxide co-treated with the compound] results in increased expression of CASP3 protein (PMID 27430728)
- Arsenic Trioxide promotes the reaction [the compound results in increased expression of CASP3 protein modified form] (PMID 27430728)
- [bicalutamide co-treated with the compound co-treated with Quercetin] results in increased expression of CASP3 protein (PMID 27132804)
- [the compound binds to 4-bis(2-chloroethyl)aminobenzaldehyde] which results in increased cleavage of CASP3 protein (PMID 33617879)
- [the compound co-treated with Arsenic Trioxide] results in decreased expression of and results in increased cleavage of CASP3 protein (PMID 34675983)
- [the compound co-treated with Arsenic Trioxide] results in increased cleavage of CASP3 protein (PMID 20605902)
- [the compound co-treated with lonidamine] results in increased cleavage of CASP3 protein (PMID 20605902)
- [the compound co-treated with Quercetin] results in increased expression of CASP3 protein (PMID 27132804)
- [the compound co-treated with Sirolimus] results in increased activity of CASP3 protein (PMID 19373661)
- the compound inhibits the reaction [1-Methyl-4-phenylpyridinium results in increased expression of CASP3 protein modified form] (PMID 30463061)
- the compound inhibits the reaction [quinocetone results in increased activity of CASP3 protein] (PMID 27375190)
- the compound inhibits the reaction [sodium arsenite results in increased cleavage of CASP3 protein] (PMID 23710286)
- the compound promotes the reaction [Arsenic Trioxide results in increased expression of CASP3 protein modified form] (PMID 27430728)
- the compound results in increased cleavage of and results in increased activity of CASP3 protein (PMID 16023083)
- Dihydrotestosterone inhibits the reaction [[the compound co-treated with Quercetin] results in increased expression of CASP3 protein] (PMID 27132804)
- Glutathione inhibits the reaction [the compound results in increased activity of CASP3 protein] (PMID 17640567)
- piperine inhibits the reaction [the compound results in decreased expression of CASP3 protein] (PMID 30935902)
- Vitamin E inhibits the reaction [the compound results in decreased expression of CASP3 protein] (PMID 30935902)
- zinc protoporphyrin inhibits the reaction [the compound inhibits the reaction [quinocetone results in increased activity of CASP3 protein]] (PMID 27375190)
- [Calcitriol co-treated with the compound] promotes the reaction [Paclitaxel results in increased expression of CASP7 protein] (PMID 31628941)
- Calcitriol inhibits the reaction [the compound inhibits the reaction [Paclitaxel results in increased expression of CASP7 protein]] (PMID 31628941)
- [the compound co-treated with Sirolimus] results in increased activity of CASP7 protein (PMID 19373661)
- the compound inhibits the reaction [Calcitriol inhibits the reaction [Paclitaxel results in increased expression of CASP7 protein]] (PMID 31628941)
- the compound inhibits the reaction [Paclitaxel results in increased expression of CASP7 protein] (PMID 31628941)
- the compound results in increased cleavage of and results in increased activity of CASP7 protein (PMID 16023083)
- [Arsenic Trioxide co-treated with the compound] results in increased expression of CASP8 protein (PMID 27430728)
- the compound inhibits the reaction [Oxygen deficiency results in increased expression of CASP8 mRNA] (PMID 23452621)
- the compound results in increased cleavage of and results in increased activity of CASP8 protein (PMID 16173963)
- N-(oxo-5,6-dihydrophenanthridin-2-yl)-N,N-dimethylacetamide hydrochloride promotes the reaction [the compound results in increased cleavage of CASP8 protein] (PMID 22523229)
- [the compound co-treated with Arsenic Trioxide] results in increased cleavage of CASP9 protein (PMID 20605902)
- [the compound co-treated with Calcitriol] promotes the reaction [Paclitaxel results in increased expression of CASP9 protein] (PMID 31628941)
- [the compound co-treated with lonidamine] results in increased cleavage of CASP9 protein (PMID 20605902)
- [the compound co-treated with Sirolimus] results in increased activity of CASP9 protein (PMID 19373661)
- the compound inhibits the reaction [quinocetone results in increased activity of CASP9 protein] (PMID 27375190)
- the compound promotes the reaction [[Calcitriol co-treated with Paclitaxel] results in increased expression of CASP9 protein] (PMID 31628941)
- the compound results in increased cleavage of and results in increased activity of CASP9 protein (PMID 16023083)
- [Paclitaxel co-treated with Calcitriol] promotes the reaction [the compound results in increased expression of CASP9 protein] (PMID 31628941)
- [Paclitaxel co-treated with the compound] promotes the reaction [Calcitriol results in increased expression of CASP9 protein] (PMID 31628941)
- Paclitaxel promotes the reaction [the compound results in increased expression of CASP9 protein] (PMID 31628941)
- zinc protoporphyrin inhibits the reaction [the compound inhibits the reaction [quinocetone results in increased activity of CASP9 protein]] (PMID 27375190)
- [arsenite co-treated with the compound] results in increased expression of CAT protein (PMID 18392098)
- the compound inhibits the reaction [Cisplatin results in decreased activity of CAT protein] (PMID 21574897, 24113306)
- the compound inhibits the reaction [Hydrogen Peroxide results in decreased expression of CAT mRNA] (PMID 31521693)
- the compound inhibits the reaction [Hypochlorous Acid results in increased activity of CAT protein] (PMID 36924976)
- the compound inhibits the reaction [Oxaliplatin results in decreased activity of CAT protein] (PMID 21574897)
- the compound inhibits the reaction [quinocetone results in decreased activity of CAT protein] (PMID 27375190)
- the compound inhibits the reaction [Vehicle Emissions promotes the reaction [Cisplatin results in decreased activity of CAT protein]] (PMID 24113306)
- the compound inhibits the reaction [Vehicle Emissions results in decreased activity of CAT protein] (PMID 24113306)
- the compound binds to and results in decreased activity of CBR1 protein (PMID 25541467)
- [the compound binds to and results in decreased activity of CBR1 protein] which results in decreased reduction of Daunorubicin (PMID 25541467)
- [[the compound binds to and results in decreased activity of CBR1 protein] which results in decreased reduction of Daunorubicin] which results in decreased chemical synthesis of daunorubicinol (PMID 25541467)
- the compound inhibits the reaction [CBR1 protein results in increased reduction of 2,3-hexanedione] (PMID 25541467)
- the compound inhibits the reaction [NADP metabolite binds to and results in increased activity of CBR1 protein] (PMID 25541467)
- the compound inhibits the reaction [malondialdehyde-low density lipoprotein, human results in increased expression of CCL2 protein] (PMID 33952798)
- the compound inhibits the reaction [Oxygen deficiency results in increased expression of CCL2 mRNA] (PMID 23452621)
- the compound inhibits the reaction [TNF protein results in increased expression of CCL2 mRNA] (PMID 17666914, 19152916)
- the compound inhibits the reaction [TNF protein results in increased expression of CCL2 protein] (PMID 17666914)
- MIR125A mRNA inhibits the reaction [the compound inhibits the reaction [malondialdehyde-low density lipoprotein, human results in increased expression of CCL2 protein]] (PMID 33952798)
- SIRT6 protein promotes the reaction [the compound inhibits the reaction [malondialdehyde-low density lipoprotein, human results in increased expression of CCL2 protein]] (PMID 33952798)
- IKBKB protein inhibits the reaction [the compound results in decreased expression of CCN2 mRNA] (PMID 17965732)
- Lipopolysaccharides inhibits the reaction [the compound results in decreased expression of CCN2 mRNA] (PMID 17965732)
- NFKBIA protein inhibits the reaction [the compound results in decreased expression of CCN2 mRNA] (PMID 17965732)
- PPARG protein promotes the reaction [the compound results in decreased expression of CCN2 mRNA] (PMID 17965732)
- the compound inhibits the reaction [bisphenol A results in increased expression of CCNA2 protein] (PMID 23222814)
- calyculin A inhibits the reaction [the compound results in decreased expression of CCND1 protein] (PMID 18790744)
- [the compound co-treated with Isoflavones] results in decreased expression of CCND1 protein (PMID 18640131)
- the compound inhibits the reaction [Acrylamide results in increased expression of CCND1 protein] (PMID 24508477)
- the compound inhibits the reaction [Furazolidone results in increased expression of CCND1 protein] (PMID 27996348)
- the compound inhibits the reaction [Nicotine results in increased expression of CCND1 protein] (PMID 20727180)
- the compound inhibits the reaction [Paclitaxel results in increased expression of CCND1 protein] (PMID 16243823)
- the compound inhibits the reaction [Sirolimus results in increased expression of CCND1 protein] (PMID 36640941)
- the compound inhibits the reaction [TNF protein results in increased expression of CCND1 mRNA] (PMID 16219905)
- the compound inhibits the reaction [TNF protein results in increased expression of CCND1 protein] (PMID 15489888, 17640567)
- the compound inhibits the reaction [Trichloroethylene results in increased expression of CCND1 protein] (PMID 34233590)
- the compound inhibits the reaction [VIP protein results in increased expression of CCND1 protein] (PMID 19189304)
- Glutathione inhibits the reaction [the compound inhibits the reaction [TNF protein results in increased expression of CCND1 protein]] (PMID 17640567)
- lactacystin inhibits the reaction [the compound results in increased degradation of CCND1 protein] (PMID 18156803)
- piperine inhibits the reaction [the compound results in decreased expression of CCND1 protein] (PMID 30935902)
- TNFSF10 protein promotes the reaction [the compound results in decreased expression of CCND1 protein] (PMID 18226269)
- Vitamin E inhibits the reaction [the compound results in decreased expression of CCND1 protein] (PMID 30935902)
- the compound inhibits the reaction [bisphenol A results in increased expression of CCND3 protein] (PMID 23222814)
- the compound inhibits the reaction [4,6-dimorpholino-N-(4-nitrophenyl)-1,3,5-triazin-2-amine results in increased expression of CCNE1 protein] (PMID 36640941)
- the compound inhibits the reaction [Sirolimus results in increased expression of CCNE1 protein] (PMID 36640941)
- lactacystin inhibits the reaction [the compound results in increased degradation of CCNE1 protein] (PMID 18156803)
- the compound inhibits the reaction [Glucose promotes the reaction [Lipopolysaccharides results in increased expression of CD14 protein]] (PMID 18180316)
- the compound inhibits the reaction [Lipopolysaccharides results in increased expression of CD14 protein] (PMID 18180316)
- the compound inhibits the reaction [malondialdehyde-low density lipoprotein, human results in increased expression of CD36 mRNA] (PMID 23386263)
- the compound inhibits the reaction [Tetradecanoylphorbol Acetate results in increased expression of CD36 mRNA] (PMID 23386263)
- the compound inhibits the reaction [Tetradecanoylphorbol Acetate results in increased expression of CD36 protein] (PMID 23386263)
- [Arsenic Trioxide co-treated with the compound] results in increased expression of CD40 protein (PMID 27430728)
- [Arsenic Trioxide co-treated with the compound] results in increased expression of CD40LG protein (PMID 27430728)
- [the compound co-treated with Arsenic Trioxide] results in increased expression of CDH1 mRNA (PMID 35487055)
- the compound inhibits the reaction [Tetradecanoylphorbol Acetate results in decreased expression of CDH1 protein] (PMID 25656647)
- the compound inhibits the reaction [Trichloroethylene results in decreased expression of CDH1 protein] (PMID 34233590)
- the compound inhibits the reaction [Trichloroethylene results in increased expression of CDH2 protein] (PMID 34233590)
- the compound inhibits the reaction [bisphenol A results in increased expression of CDK2 protein] (PMID 23222814)
- [Arsenic Trioxide co-treated with the compound] results in increased expression of CDKN1A protein (PMID 27430728)
- [bicalutamide co-treated with the compound co-treated with Quercetin] results in increased expression of CDKN1A protein (PMID 27132804)
- [the compound binds to and results in increased activity of VDR protein] which results in increased expression of CDKN1A mRNA (PMID 20153625)
- [the compound co-treated with Quercetin] results in increased expression of CDKN1A protein (PMID 27132804)
- the compound inhibits the reaction [bisphenol A results in decreased expression of CDKN1A protein] (PMID 23222814)
- [the compound results in decreased expression of MDM2 protein] which results in decreased expression of CDKN1A mRNA (PMID 17332326)
- Dihydrotestosterone inhibits the reaction [[the compound co-treated with Quercetin] results in increased expression of CDKN1A protein] (PMID 27132804)
- EGR1 protein affects the reaction [the compound results in increased expression of CDKN1A protein] (PMID 18316600)
- EGR1 protein promotes the reaction [the compound results in increased expression of CDKN1A mRNA] (PMID 18316600)
- MAPK1 protein affects the reaction [the compound results in increased expression of CDKN1A mRNA] (PMID 18316600)
- MAPK8 protein affects the reaction [the compound results in increased expression of CDKN1A mRNA] (PMID 18316600)
- [piperine co-treated with the compound] results in decreased expression of CDKN1A protein (PMID 30935902)
- TNFSF10 protein promotes the reaction [the compound results in increased expression of CDKN1A protein] (PMID 18226269)
- Vitamin E inhibits the reaction [the compound results in decreased expression of CDKN1A protein] (PMID 30935902)
- [Arsenic Trioxide co-treated with the compound] results in increased expression of CDKN1B protein (PMID 27430728)
- [the compound co-treated with Arsenic Trioxide] results in increased expression of CDKN1B protein (PMID 36352148)
- [the compound co-treated with Quercetin] results in increased expression of CDKN1B protein (PMID 27132804)
- Dihydrotestosterone inhibits the reaction [[the compound co-treated with Quercetin] results in increased expression of CDKN1B protein] (PMID 27132804)
- TNFSF10 protein promotes the reaction [the compound results in increased expression of CDKN1B protein] (PMID 18226269)
- the compound inhibits the reaction [Oxygen deficiency results in increased expression of CFLAR mRNA] (PMID 23452621)
- the compound inhibits the reaction [TNF protein results in increased expression of CFLAR mRNA] (PMID 16219905)
- Adenosine Triphosphate affects the reaction [the compound results in increased activity of CFTR protein mutant form] (PMID 17178710)
- the compound analog inhibits the reaction [CFTR protein results in increased export of Hyaluronic Acid] (PMID 23978416)
- [PRKCA protein results in increased phosphorylation of CFTR protein] promotes the reaction [the compound results in increased activity of CFTR protein] (PMID 17178710)
- CHEK1 protein results in decreased susceptibility to the compound (PMID 18602917)
- the compound inhibits the reaction [Furazolidone results in increased expression of CHEK1 protein] (PMID 27996348)
- [the compound co-treated with Dihydrotestosterone] results in increased phosphorylation of CHEK2 protein (PMID 21134073)
- [the compound co-treated with Metribolone] results in increased phosphorylation of CHEK2 protein (PMID 21134073)
- Flutamide inhibits the reaction [[Dihydrotestosterone co-treated with the compound] results in increased phosphorylation of CHEK2 protein] (PMID 21134073)
- [Isoflavones co-treated with the compound] results in increased phosphorylation of CHEK2 protein (PMID 21134073)
- the compound inhibits the reaction [TNF protein results in increased activity of CHUK protein] (PMID 15489888, 16219905)
- the compound inhibits the reaction [TNFSF11 protein results in increased activity of CHUK protein] (PMID 15129424)
- [Resveratrol co-treated with the compound] results in increased expression of COL2A1 protein (PMID 19889203)
- 3-methyladenine inhibits the reaction [the compound results in decreased expression of COX2 protein] (PMID 37634662)
- the compound results in increased degradation of and results in decreased expression of COX2 protein (PMID 37634662)
- the compound inhibits the reaction [Dihydrotestosterone promotes the reaction [CREBBP protein binds to KLK3 enhancer]] (PMID 22258452)
- the compound inhibits the reaction [CSF1 protein results in increased phosphorylation of CSF1R protein] (PMID 15129424)
- the compound inhibits the reaction [CTNNB1 protein binds to TCF7L2 protein] (PMID 19294764)
- the compound inhibits the reaction [IL1B protein results in increased expression of CTNNB1 protein] (PMID 27645308)
- the compound results in decreased activity of [CTNNB1 protein binds to TCF7L2 protein] (PMID 19294764)
- [piperine co-treated with the compound] results in decreased expression of CTNNB1 protein (PMID 30935902)
- Vitamin E inhibits the reaction [the compound results in decreased expression of CTNNB1 protein] (PMID 30935902)

Compound: Curcumin (MeSH D003474)
